Proteasomal ubiquitin-dependent pathway: steps and enzymes across species

Class: Protein degradation. Curated in 9 organisms.

Members:
- Nuclear protein localization protein 4 homolog, 5 proteins
- Ubiquitin recognition factor in ER-associated degradation protein 1, 3 proteins
- TNF receptor-associated factor 4 (EC 2.3.2.27), 2 proteins: S-ubiquitinyl-[E2 ubiquitin-conjugating enzyme]-L-cysteine + [acceptor protein]-L-lysine = [E2 ubiquitin-conjugating enzyme]-L-cysteine + N(6)-ubiquitinyl-[acceptor protein]-L-lysine.
- E3 ubiquitin-protein ligase BOI (EC 2.3.2.27), 1 protein: S-ubiquitinyl-[E2 ubiquitin-conjugating enzyme]-L-cysteine + [acceptor protein]-L-lysine = [E2 ubiquitin-conjugating enzyme]-L-cysteine + N(6)-ubiquitinyl-[acceptor protein]-L-lysine.
- BOI-related E3 ubiquitin-protein ligase 1 (EC 2.3.2.27), 1 protein: S-ubiquitinyl-[E2 ubiquitin-conjugating enzyme]-L-cysteine + [acceptor protein]-L-lysine = [E2 ubiquitin-conjugating enzyme]-L-cysteine + N(6)-ubiquitinyl-[acceptor protein]-L-lysine.
- Probable BOI-related E3 ubiquitin-protein ligase 2 (EC 2.3.2.27), 1 protein: S-ubiquitinyl-[E2 ubiquitin-conjugating enzyme]-L-cysteine + [acceptor protein]-L-lysine = [E2 ubiquitin-conjugating enzyme]-L-cysteine + N(6)-ubiquitinyl-[acceptor protein]-L-lysine.
- Probable BOI-related E3 ubiquitin-protein ligase 3 (EC 2.3.2.27), 1 protein: S-ubiquitinyl-[E2 ubiquitin-conjugating enzyme]-L-cysteine + [acceptor protein]-L-lysine = [E2 ubiquitin-conjugating enzyme]-L-cysteine + N(6)-ubiquitinyl-[acceptor protein]-L-lysine.
- NPL4-like protein A, 1 protein
- NPL4-like protein B, 1 protein
- E3 ubiquitin-protein ligase SGIP1 (EC 2.3.2.27), 1 protein: S-ubiquitinyl-[E2 ubiquitin-conjugating enzyme]-L-cysteine + [acceptor protein]-L-lysine = [E2 ubiquitin-conjugating enzyme]-L-cysteine + N(6)-ubiquitinyl-[acceptor protein]-L-lysine.
- Ubiquitin fusion degradation protein 1 B, 1 protein
- Ubiquitin fusion degradation protein 1 C, 1 protein
- Histone acetyltransferase KAT7 (EC 2.3.1.48), 1 protein: L-lysyl-[histone] + acetyl-CoA = N(6)-acetyl-L-lysyl-[histone] + CoA + H(+)
- Late expression factor 7, 1 protein
- Ubiquitin fusion degradation protein 1 homolog, 1 protein
- NPL4-like protein, 1 protein
- Regulation of longevity by E3 ubiquitin-protein ligase (EC 2.3.2.27), 1 protein: S-ubiquitinyl-[E2 ubiquitin-conjugating enzyme]-L-cysteine + [acceptor protein]-L-lysine = [E2 ubiquitin-conjugating enzyme]-L-cysteine + N(6)-ubiquitinyl-[acceptor protein]-L-lysine.
